Automatic matches of the figure's words to Homo sapiens gene names (unchecked): ATM, MDM2, CDK1, CDH1, PCNA, CDK6, CDK4

Caption: Genes in one pathway have complex “net” interactions, which should be taken into consideration when analyzing proteomics/genomic data. Generally, in pathway analysis, each pathway is deemed as a set of genes, and the goal is often to detect associations between the overall activities of the genes in the pathway and a phenotype of interest (e.g., disease outcomes). However, simplifying “pathways” into “sets” of genes results in the loss of information—the interaction relationships among genes within the same pathway or across different pathways. This figure illustrates the gene-gene interaction patterns for part of the cell cycle pathway. The topology of the network is from the KEGG database; www.genome.ad.jp/kegg/pathway.html. Each gene in this network interacts with different neighbors and thus plays its unique role in maintaining the pathway function.
Paper: The evolving role of mass spectrometry in cancer biomarker discovery. Pei Wang, et al. Cancer Biol Ther. ;8(12):1083-1094. PMC2957893, F3
Pathway figure: Genes in one pathway have complex “net” interactions, which should be taken into consideration when analyzing proteomics/genomic data
